MNXR184020: mitochondrial processing peptidase

Reaction: Peptides-holder + MPP-processed-mitochonrial-proteins = a mitochondrial preprotein including a mitochondrial targeting sequence + H2O
Not balanced or not checked.
Compounds:
- Peptides-holder (MNXM1091371; seedM:cpd36163), C2H3NO2*2, charge 0, SMILES [*][NH2+][C@@H]([*])C(=O)[O-]
- MPP-processed-mitochonrial-proteins (MNXM1101123; seedM:cpd36962)
- a mitochondrial preprotein including a mitochondrial targeting sequence (MNXM19395; metacycM:Mitochondrial-Preproteins)
- H2O (WATER; mnx:WATER), H2O, charge 0, SMILES [H]O[H]
EC numbers: 3.4.24.64 (mitochondrial processing peptidase)

The same reaction in each source database:
- ModelSEED rxn41382: H2O + Mitochondrial-Preproteins = Peptides-holder + MPP-processed-mitochonrial-proteins
